Reaction: Iron bound extracellular staphyloferrin A (MNXM1093257) [side 1] = Iron bound extracellular staphyloferrin A (MNXM1093257) [side 2]
Mass and charge balanced. Transport between compartments.
Compounds:
- Iron bound extracellular staphyloferrin A (MNXM1093257; biggM:istfrnA)

The same reaction in each source database:
- BiGG: Iron bound extracellular staphyloferrin A [model boundary] = Iron bound extracellular staphyloferrin A [extracellular]

Names: EX istfrnA

Source identifiers: BiGG EX_istfrnA_e
MetaNetX MNXR156864
